Pathway figure: Glycolysis pathway and mechanisms of increased serum lactate
Paper: Lessons of the month 1: Salbutamol induced lactic acidosis: clinically recognised but often forgotten. Laurence Pearmain, et al. Clin Med (Lond). 2020 Jan;20(1):101-104. PMC6964186, F1
Text mining of the figure suggests these Homo sapiens genes: PDC

Caption: Glycolysis pathway and mechanisms of increased serum lactate. Glycolysis pathway in light blue. Mechanisms of lactate production in light red. Aerobic respiration in green. Black arrows are key enzymatic steps. ATP = adenosine triphosphate; LDH = lactate dehydrogenase; PDC = pyruvate dehydrogenase complex; PFK = phosphofructokinase (rate limiting enzyme in glycolysis); TCA = tricarboxylic acid cycle.
